EC 4.1.2.62: 5-deoxyribulose 1-phosphate aldolase (BRENDA)
MetaCyc pathways: 5'-deoxyadenosine degradation I; 5'-deoxyadenosine degradation II; S-methyl-5-thio-alpha-D-ribose 1-phosphate degradation III

Protein in Rhodospirillum rubrum: studied in [North 2020, North 2017]
Natural substrates and products in Rhodospirillum rubrum: 5-deoxy-D-ribulose 1-phosphate -> glycerone phosphate + acetaldehyde [North 2020]; S-methyl-5-thio-D-ribulose 1-phosphate -> glycerone phosphate + (2-methylthio)acetaldehyde [North 2020]; S-methyl-5-thio-D-ribulose 1-phosphate -> dihydroxyacetone phosphate + (2-methylthio)acetaldehyde [North 2017]
Substrates and products in Rhodospirillum rubrum: ribulose 1-phosphate -> ? [North 2020]; no activity with S-methyl-5-thio-D-ribose 1-phosphate [North 2017]
Metals and ions in Rhodospirillum rubrum: Mg2+ (5 mM used in assay conditions) [North 2017]
KM in Rhodospirillum rubrum: 0.229 mM for 5-deoxy-D-ribulose 1-phosphate (at pH 7.8, temperature not specified in the publication) [North 2020]; 0.288 mM for S-methyl-5-thio-D-ribulose 1-phosphate (at pH 7.8, temperature not specified in the publication) [North 2020]; 7 mM for ribulose 1-phosphate (Km above 7.0 mM, at pH 7.8, temperature not specified in the publication) [North 2020]
kcat in Rhodospirillum rubrum: 0.44 s-1 for ribulose 1-phosphate (at pH 7.8, temperature not specified in the publication) [North 2020]; 0.94 s-1 for S-methyl-5-thio-D-ribulose 1-phosphate (at pH 7.8, temperature not specified in the publication) [North 2020]; 1.94 s-1 for 5-deoxy-D-ribulose 1-phosphate (at pH 7.8, temperature not specified in the publication) [North 2020]
kcat/KM in Rhodospirillum rubrum: 0.06 mM-1 s-1 for ribulose 1-phosphate (kcat_Km value below 0.06 1/sec*mM, at pH 7.8, temperature not specified in the publication) [North 2020]; 1.7 mM-1 s-1 for S-methyl-5-thio-D-ribulose 1-phosphate (at pH 7.8, temperature not specified in the publication) [North 2020]; 8.5 mM-1 s-1 for 5-deoxy-D-ribulose 1-phosphate (at pH 7.8, temperature not specified in the publication) [North 2020]
Subunits in Rhodospirillum rubrum: x * 23900, calculated from amino acid sequence [North 2017]
Cloning in Rhodospirillum rubrum: expressed in Escherichia coli Rosetta(DE3) pLysS cells [North 2020, North 2017]
Purification in Rhodospirillum rubrum: nickel affinity chromatography [North 2020]; Ni-NTA agarose resin column chromatography [North 2017]
Names used in Rhodospirillum rubrum: ald2 [North 2020, North 2017]; 5-(methylthio)ribulose-1-P aldolase [North 2017]

Protein in Escherichia coli: studied in [North 2020]
Natural substrates and products in Escherichia coli: 5-deoxy-D-ribulose 1-phosphate -> glycerone phosphate + acetaldehyde [North 2020]; S-methyl-5-thio-D-ribulose 1-phosphate -> glycerone phosphate + (2-methylthio)acetaldehyde [North 2020]
Substrates and products in Escherichia coli: ribulose 1-phosphate -> ? [North 2020]
KM in Escherichia coli: 0.275 mM for S-methyl-5-thio-D-ribulose 1-phosphate (at pH 7.8, temperature not specified in the publication) [North 2020]; 0.598 mM for 5-deoxy-D-ribulose 1-phosphate (at pH 7.8, temperature not specified in the publication) [North 2020]; 0.827 mM for ribulose 1-phosphate (at pH 7.8, temperature not specified in the publication) [North 2020]
kcat in Escherichia coli: 8.7 s-1 for ribulose 1-phosphate (at pH 7.8, temperature not specified in the publication) [North 2020]; 22 s-1 for S-methyl-5-thio-D-ribulose 1-phosphate (at pH 7.8, temperature not specified in the publication) [North 2020]; 22 s-1 for 5-deoxy-D-ribulose 1-phosphate (at pH 7.8, temperature not specified in the publication) [North 2020]
kcat/KM in Escherichia coli: 11 mM-1 s-1 for ribulose 1-phosphate (at pH 7.8, temperature not specified in the publication) [North 2020]; 37 mM-1 s-1 for 5-deoxy-D-ribulose 1-phosphate (at pH 7.8, temperature not specified in the publication) [North 2020]; 78 mM-1 s-1 for S-methyl-5-thio-D-ribulose 1-phosphate (at pH 7.8, temperature not specified in the publication) [North 2020]
Cloning in Escherichia coli: expressed in Escherichia coli Rosetta(DE3) pLysS cells [North 2020]
Purification in Escherichia coli: nickel affinity chromatography [North 2020]
Names used in Escherichia coli: ald2 [North 2020]

Protein in Bacillus thuringiensis serovar kurstaki: drdA (P0DTQ0) [Beaudoin 2018]
Natural substrates and products in Bacillus thuringiensis serovar kurstaki: 5-deoxy-D-ribulose 1-phosphate <=> dihydroxyacetone phosphate + acetaldehyde [Beaudoin 2018]
Metals and ions in Bacillus thuringiensis serovar kurstaki: Co2+ (activates) [Beaudoin 2018]; Mg2+ (activates) [Beaudoin 2018]; Mn2+ (highest activity in the presence of Mn2+. The addition of Mn2+ to de-metallated enzyme results in higher aldolase activity than addition of Co2+, Mg2+, or Ni2+) [Beaudoin 2018]; Zn2+ does not promote activity [Beaudoin 2018]; Ni2+ (activates) [Beaudoin 2018]
KM in Bacillus thuringiensis serovar kurstaki: 0.036 mM for 5-deoxy-D-ribulose 1-phosphate (at pH 8.2 and 21°C) [Beaudoin 2018]
kcat in Bacillus thuringiensis serovar kurstaki: 6.3 s-1 for 5-deoxy-D-ribulose 1-phosphate (at pH 8.2 and 21°C) [Beaudoin 2018]
kcat/KM in Bacillus thuringiensis serovar kurstaki: 170 mM-1 s-1 for 5-deoxy-D-ribulose 1-phosphate (at pH 8.2 and 21°C) [Beaudoin 2018]
Crystal structure in Bacillus thuringiensis serovar kurstaki: hanging drop vapor diffusion method, using 200 mM NaCl, 28% (w/v) PEG-3350 and 100 mM HEPES-KOH, pH 7.5 [Beaudoin 2018]
Cloning in Bacillus thuringiensis serovar kurstaki: expressed in Escherichia coli BL21 CodonPlus (DE3)-RIPL cells [Beaudoin 2018]
Purification in Bacillus thuringiensis serovar kurstaki: ammonium sulfate precipitation, Ni2+-NTA column chromatography, and Superdex 200 gel filtration [Beaudoin 2018]
Names used in Bacillus thuringiensis serovar kurstaki: 5-deoxyribose disposal aldolase [Beaudoin 2018]; DrdA [Beaudoin 2018]

Protein in Rhodopseudomonas palustris: studied in [North 2017]
Natural substrates and products in Rhodopseudomonas palustris: S-methyl-5-thio-D-ribulose 1-phosphate -> dihydroxyacetone phosphate + (2-methylthio)acetaldehyde [North 2017]
Substrates and products in Rhodopseudomonas palustris: no activity with S-methyl-5-thio-D-ribose 1-phosphate [North 2017]
Metals and ions in Rhodopseudomonas palustris: Mg2+ (5 mM used in assay conditions) [North 2017]
Subunits in Rhodopseudomonas palustris: x * 23900, calculated from amino acid sequence [North 2017]
Cloning in Rhodopseudomonas palustris: expressed in Escherichia coli Rosetta(DE3) pLysS cells [North 2017]
Purification in Rhodopseudomonas palustris: Ni-NTA agarose resin column chromatography [North 2017]
Names used in Rhodopseudomonas palustris: 5-(methylthio)ribulose-1-P aldolase [North 2017]; ald2 [North 2017]

Protein in Escherichia coli ATCC 25922: studied in [North 2020]
Natural substrates and products in Escherichia coli ATCC 25922: 5-deoxy-D-ribulose 1-phosphate -> glycerone phosphate + acetaldehyde [North 2020]; S-methyl-5-thio-D-ribulose 1-phosphate -> glycerone phosphate + (2-methylthio)acetaldehyde [North 2020]
Substrates and products in Escherichia coli ATCC 25922: ribulose 1-phosphate -> ? [North 2020]

Protein in Rhodopseudomonas palustris CGA010 / Rhodospirillum rubrum ATCC 11170: studied in [North 2017]
Natural substrates and products in Rhodopseudomonas palustris CGA010 / Rhodospirillum rubrum ATCC 11170: S-methyl-5-thio-D-ribulose 1-phosphate -> dihydroxyacetone phosphate + (2-methylthio)acetaldehyde [North 2017]
Substrates and products in Rhodopseudomonas palustris CGA010 / Rhodospirillum rubrum ATCC 11170: no activity with S-methyl-5-thio-D-ribose 1-phosphate [North 2017]

Protein in Bacillus thuringiensis serovar kurstaki HD73-20: drdA (P0DTQ0) [Beaudoin 2018]
Natural substrates and products in Bacillus thuringiensis serovar kurstaki HD73-20: 5-deoxy-D-ribulose 1-phosphate <=> dihydroxyacetone phosphate + acetaldehyde [Beaudoin 2018]

References:
[North 2020] North, J.; Wildenthal, J.; Erb, T.; Evans, B.; Byerly, K.; Gerlt, J.; Tabita, F. A bifunctional salvage pathway for two distinct S-adenosylmethionine by-products that is widespread in bacteria, including pathogenic Escherichia coli (2020), Mol. Microbiol., 113, 923-937 .
[Beaudoin 2018] Beaudoin, G.A.W.; Li, Q.; Folz, J.; Fiehn, O.; Goodsell, J.L.; Angerhofer, A.; Bruner, S.D.; Hanson, A.D. Salvage of the 5-deoxyribose byproduct of radical SAM enzymes (2018), Nat. Commun., 9, 3105 .
[North 2017] North, J.; Miller, A.; Wildenthal, J.; Young, S.; Robert Tabita, F. Microbial pathway for anaerobic 5'-methylthioadenosine metabolism coupled to ethylene formation (2017), Proc. Natl. Acad. Sci. USA, 114, 10455-10464 .